An enzyme class
Reactions measured:
- 2 H+ + Reduced glutathione + Reduced glutaredoxin + Arsenate <-> H2O + Arsenite + Glutaredoxin-glutathione disulfide

EC 1.20.4.1, arsenate reductase (glutaredoxin) (SABIO-RK enzyme)
Other names: glutharedoxin:arsenate oxidoreductase
Class: Oxidoreductases > Acting on phosphorus or arsenic in donors > Acting on phosphorus or arsenic in donors, with disulfide as acceptor